Pathway figure: Schematic diagram summarizes the mechanism whereby CCN3 promotes Runx2 and osterix expression in osteoblasts
Paper: CCN3 Facilitates Runx2 and Osterix Expression by Inhibiting miR-608 through PI3K/Akt Signaling in Osteoblasts. Po-Chun Chen, et al. Int J Mol Sci. 2019 Jul;20(13):3300. PMC6651805, F6
Candidate Homo sapiens genes, from OCR of the figure and alias matching: CCN3, MIR608, RUNX2

Caption: Schematic diagram summarizes the mechanism whereby CCN3 promotes Runx2 and osterix expression in osteoblasts. CCN3 promotes the expression of osteogenic transcriptional factors Runx2 and osterix in osteoblasts by downregulating miR-608 through the focal adhesion kinase (FAK) and Akt signaling pathway.
